1-Naphthylisothiocyanate (part 2 of 5)
Mus musculus, Comparative Toxicogenomics Database, MeSH D015058

- [3-(5-(4-(cyclopentyloxy)-2-hydroxybenzoyl)-2-((3-hydroxy-1,2-benzisoxazol-6-yl)methoxy)phenyl)propionic acid co-treated with C188-9 compound] inhibits the reaction [1-Naphthylisothiocyanate results in increased expression of CXCL2 mRNA] (PMID 36460194)
- 3-(5-(4-(cyclopentyloxy)-2-hydroxybenzoyl)-2-((3-hydroxy-1,2-benzisoxazol-6-yl)methoxy)phenyl)propionic acid inhibits the reaction [1-Naphthylisothiocyanate results in increased expression of CXCL2 mRNA] (PMID 36460194)
- C188-9 compound inhibits the reaction [1-Naphthylisothiocyanate results in increased expression of CXCL2 mRNA] (PMID 36460194)
- [FGA gene mutant form results in increased susceptibility to 1-Naphthylisothiocyanate] which results in increased expression of CXCL2 mRNA (PMID 21356363)
- pirinixic acid inhibits the reaction [1-Naphthylisothiocyanate results in increased expression of CXCL2 mRNA] (PMID 27853831)
- PPARA protein affects the reaction [pirinixic acid inhibits the reaction [1-Naphthylisothiocyanate results in increased expression of CXCL2 mRNA]] (PMID 27853831)
- [Progesterone co-treated with 1-Naphthylisothiocyanate] results in increased expression of CXCL2 mRNA (PMID 22157104)
- allocholic acid inhibits the reaction [1-Naphthylisothiocyanate results in increased expression of CYP2B10 mRNA] (PMID 37968239)
- [1-Naphthylisothiocyanate co-treated with Allopurinol] results in increased expression of CYP3A11 mRNA (PMID 33749747)
- [1-Naphthylisothiocyanate co-treated with Uric Acid] results in increased expression of CYP3A11 mRNA (PMID 33749747)
- Allopurinol inhibits the reaction [1-Naphthylisothiocyanate results in decreased expression of CYP4A14 mRNA] (PMID 33749747)
- 18alpha-glycyrrhetinic acid inhibits the reaction [1-Naphthylisothiocyanate results in decreased expression of CYP7A1 mRNA] (PMID 28549656)
- [1-Naphthylisothiocyanate co-treated with Allopurinol] results in decreased expression of CYP7A1 mRNA (PMID 33749747)
- [1-Naphthylisothiocyanate co-treated with Uric Acid] results in decreased expression of CYP7A1 mRNA (PMID 33749747)
- alisol B 23-acetate promotes the reaction [1-Naphthylisothiocyanate results in decreased expression of CYP7A1 mRNA] (PMID 25655198)
- alisol B 23-acetate promotes the reaction [1-Naphthylisothiocyanate results in decreased expression of CYP7A1 protein] (PMID 25655198)
- gamma-sitosterol promotes the reaction [1-Naphthylisothiocyanate results in decreased expression of CYP7A1 mRNA] (PMID 39947414)
- Glycyrrhizic Acid inhibits the reaction [1-Naphthylisothiocyanate results in decreased expression of CYP7A1 mRNA] (PMID 28549656)
- NR1H4 promotes the reaction [1-Naphthylisothiocyanate results in decreased expression of CYP7A1 mRNA] (PMID 29660435)
- NR1H4 promotes the reaction [yangonin promotes the reaction [1-Naphthylisothiocyanate results in decreased expression of CYP7A1 mRNA]] (PMID 29660435)
- [NR1H4 protein results in increased susceptibility to 1-Naphthylisothiocyanate] which results in decreased expression of CYP7A1 mRNA (PMID 29968724)
- obeticholic acid inhibits the reaction [1-Naphthylisothiocyanate results in increased expression of CYP7A1 protein] (PMID 36787806)
- obeticholic acid promotes the reaction [1-Naphthylisothiocyanate results in decreased expression of CYP7A1 mRNA] (PMID 29660435, 39947414)
- [PPARA protein affects the susceptibility to 1-Naphthylisothiocyanate] which affects the expression of CYP7A1 mRNA (PMID 30352267)
- [PPARA protein affects the susceptibility to 1-Naphthylisothiocyanate] which affects the expression of CYP7A1 protein (PMID 30352267)
- pregna-4,17-diene-3,16-dione inhibits the reaction [1-Naphthylisothiocyanate results in decreased expression of CYP7A1 mRNA] (PMID 29660435)
- pregna-4,17-diene-3,16-dione inhibits the reaction [alisol B 23-acetate promotes the reaction [1-Naphthylisothiocyanate results in decreased expression of CYP7A1 protein]] (PMID 25655198)
- pregna-4,17-diene-3,16-dione inhibits the reaction [yangonin promotes the reaction [1-Naphthylisothiocyanate results in decreased expression of CYP7A1 mRNA]] (PMID 29660435)
- SEW2871 inhibits the reaction [1-Naphthylisothiocyanate results in decreased expression of CYP7A1 protein] (PMID 32579994)
- ursodoxicoltaurine inhibits the reaction [1-Naphthylisothiocyanate results in increased expression of CYP7A1 protein] (PMID 36787806)
- yangonin promotes the reaction [1-Naphthylisothiocyanate results in decreased expression of CYP7A1 mRNA] (PMID 29660435)
- [NR1H4 protein results in increased susceptibility to 1-Naphthylisothiocyanate] which results in decreased expression of CYP7B1 mRNA (PMID 29968724)
- [1-Naphthylisothiocyanate co-treated with Allopurinol] results in decreased expression of CYP8B1 mRNA (PMID 33749747)
- [1-Naphthylisothiocyanate co-treated with Uric Acid] results in decreased expression of CYP8B1 mRNA (PMID 33749747)
- acadesine promotes the reaction [picroside II promotes the reaction [1-Naphthylisothiocyanate results in decreased expression of CYP8B1 mRNA]] (PMID 32976922)
- acadesine promotes the reaction [picroside II promotes the reaction [1-Naphthylisothiocyanate results in decreased expression of CYP8B1 protein]] (PMID 32976922)
- alisol B 23-acetate promotes the reaction [1-Naphthylisothiocyanate results in decreased expression of CYP8B1 mRNA] (PMID 25655198)
- alisol B 23-acetate promotes the reaction [1-Naphthylisothiocyanate results in decreased expression of CYP8B1 protein] (PMID 25655198)
- [allocholic acid co-treated with 1-Naphthylisothiocyanate] results in decreased expression of CYP8B1 protein (PMID 37968239)
- allocholic acid promotes the reaction [1-Naphthylisothiocyanate results in decreased expression of CYP8B1 mRNA] (PMID 37968239)
- Chenodeoxycholic Acid promotes the reaction [1-Naphthylisothiocyanate results in decreased expression of CYP8B1 mRNA] (PMID 32976922)
- Chenodeoxycholic Acid promotes the reaction [1-Naphthylisothiocyanate results in decreased expression of CYP8B1 protein] (PMID 32976922)
- gamma-sitosterol promotes the reaction [1-Naphthylisothiocyanate results in decreased expression of CYP8B1 mRNA] (PMID 39947414)
- [NR1H4 protein results in increased susceptibility to 1-Naphthylisothiocyanate] which results in decreased expression of CYP8B1 mRNA (PMID 29968724)
- obeticholic acid inhibits the reaction [1-Naphthylisothiocyanate results in decreased expression of CYP8B1 mRNA] (PMID 29660435)
- obeticholic acid promotes the reaction [1-Naphthylisothiocyanate results in decreased expression of CYP8B1 mRNA] (PMID 39947414)
- picroside II promotes the reaction [1-Naphthylisothiocyanate results in decreased expression of CYP8B1 mRNA] (PMID 32976922)
- picroside II promotes the reaction [1-Naphthylisothiocyanate results in decreased expression of CYP8B1 protein] (PMID 32976922)
- PPARA protein affects the reaction [1-Naphthylisothiocyanate results in decreased expression of CYP8B1 mRNA] (PMID 30352267)
- [PPARA protein affects the susceptibility to 1-Naphthylisothiocyanate] which affects the expression of CYP8B1 protein (PMID 30352267)
- pregna-4,17-diene-3,16-dione inhibits the reaction [alisol B 23-acetate promotes the reaction [1-Naphthylisothiocyanate results in decreased expression of CYP8B1 protein]] (PMID 25655198)
- SEW2871 inhibits the reaction [1-Naphthylisothiocyanate results in decreased expression of CYP8B1 protein] (PMID 32579994)
- yangonin inhibits the reaction [1-Naphthylisothiocyanate results in decreased expression of CYP8B1 mRNA] (PMID 29660435)
- O(2)-vinyl-1-(pyrrolidin-1-yl)diazen-1-ium-1,2-diolate inhibits the reaction [1-Naphthylisothiocyanate results in increased expression of DAXX mRNA] (PMID 15913567)
- O(2)-vinyl-1-(pyrrolidin-1-yl)diazen-1-ium-1,2-diolate inhibits the reaction [1-Naphthylisothiocyanate results in increased expression of DNMT3A mRNA] (PMID 15913567)
- EGR1 protein affects the reaction [1-Naphthylisothiocyanate results in increased expression of ITGB6 protein] (PMID 22094456)
- [FGA gene mutant form results in increased susceptibility to 1-Naphthylisothiocyanate] which results in increased expression of EGR1 mRNA (PMID 21356363)
- O(2)-vinyl-1-(pyrrolidin-1-yl)diazen-1-ium-1,2-diolate inhibits the reaction [1-Naphthylisothiocyanate results in increased expression of EGR1 mRNA] (PMID 15913567)
- pirinixic acid inhibits the reaction [1-Naphthylisothiocyanate results in increased expression of EGR1 mRNA] (PMID 27853831)
- PPARA protein affects the reaction [pirinixic acid inhibits the reaction [1-Naphthylisothiocyanate results in increased expression of EGR1 mRNA]] (PMID 27853831)
- F13A1 protein affects the susceptibility to 1-Naphthylisothiocyanate (PMID 26921287)
- 1-Naphthylisothiocyanate results in increased expression of and results in increased activity of F2 protein (PMID 24633426)
- F3 mutant form inhibits the reaction [1-Naphthylisothiocyanate results in increased expression of F2 protein] (PMID 21070799)
- F3 protein affects the reaction [1-Naphthylisothiocyanate results in increased expression of F2 protein] (PMID 21070799)
- F2R protein promotes the reaction [1-Naphthylisothiocyanate results in increased expression of ITGB6 mRNA] (PMID 21037076)
- F2R protein promotes the reaction [1-Naphthylisothiocyanate results in increased expression of TIMP1 mRNA] (PMID 21037076)
- F2R protein promotes the reaction [1-Naphthylisothiocyanate results in increased phosphorylation of SMAD2 protein] (PMID 21037076)
- F2RL3 gene mutant form results in increased susceptibility to 1-Naphthylisothiocyanate (PMID 27475285)
- F3 mutant form inhibits the reaction [1-Naphthylisothiocyanate results in increased activity of MPO protein] (PMID 21070799)
- F3 protein promotes the reaction [1-Naphthylisothiocyanate results in increased expression of ITGB6 mRNA] (PMID 21037076)
- F3 protein promotes the reaction [1-Naphthylisothiocyanate results in increased expression of TIMP1 mRNA] (PMID 21037076)
- F3 protein promotes the reaction [1-Naphthylisothiocyanate results in increased phosphorylation of SMAD2 protein] (PMID 21037076)
- F3 protein results in increased susceptibility to 1-Naphthylisothiocyanate (PMID 21070799)
- [3-(5-(4-(cyclopentyloxy)-2-hydroxybenzoyl)-2-((3-hydroxy-1,2-benzisoxazol-6-yl)methoxy)phenyl)propionic acid co-treated with C188-9 compound] inhibits the reaction [1-Naphthylisothiocyanate results in increased expression of FAS mRNA] (PMID 36460194)
- 3-(5-(4-(cyclopentyloxy)-2-hydroxybenzoyl)-2-((3-hydroxy-1,2-benzisoxazol-6-yl)methoxy)phenyl)propionic acid inhibits the reaction [1-Naphthylisothiocyanate results in increased expression of FAS mRNA] (PMID 36460194)
- C188-9 compound inhibits the reaction [1-Naphthylisothiocyanate results in increased expression of FAS mRNA] (PMID 36460194)
- FGA gene mutant form results in increased susceptibility to 1-Naphthylisothiocyanate (PMID 21356363)
- FGA protein affects the susceptibility to 1-Naphthylisothiocyanate (PMID 20974703)
- [PPARA protein affects the susceptibility to 1-Naphthylisothiocyanate] which affects the expression of FGA mRNA (PMID 30352267)
- alisol B 23-acetate promotes the reaction [1-Naphthylisothiocyanate results in increased expression of FGF15 mRNA] (PMID 25655198)
- FGG protein affects the reaction [1-Naphthylisothiocyanate results in increased expression of ITGB6 mRNA] (PMID 26921287)
- FGG protein affects the reaction [1-Naphthylisothiocyanate results in increased expression of NOS2 mRNA] (PMID 26921287)
- FGG protein affects the reaction [1-Naphthylisothiocyanate results in increased expression of TGFB2 mRNA] (PMID 26921287)
- FGG protein affects the reaction [leukadherin-1 inhibits the reaction [1-Naphthylisothiocyanate results in increased expression of ITGB6 mRNA]] (PMID 26921287)
- FGG protein affects the reaction [leukadherin-1 inhibits the reaction [1-Naphthylisothiocyanate results in increased expression of TGFB1 mRNA]] (PMID 26921287)
- FGG protein affects the reaction [leukadherin-1 inhibits the reaction [1-Naphthylisothiocyanate results in increased expression of TGFB2 mRNA]] (PMID 26921287)
- FGG protein affects the susceptibility to 1-Naphthylisothiocyanate (PMID 26921287)
- [PPARA protein affects the susceptibility to 1-Naphthylisothiocyanate] which affects the expression of FGG mRNA (PMID 30352267)
- O(2)-vinyl-1-(pyrrolidin-1-yl)diazen-1-ium-1,2-diolate promotes the reaction [1-Naphthylisothiocyanate results in increased expression of FOS mRNA] (PMID 15913567)
- NR1H4 promotes the reaction [1-Naphthylisothiocyanate results in increased expression of FOXM1 protein] (PMID 29660435)
- NR1H4 promotes the reaction [yangonin promotes the reaction [1-Naphthylisothiocyanate results in increased expression of FOXM1 protein]] (PMID 29660435)
- obeticholic acid promotes the reaction [1-Naphthylisothiocyanate results in increased expression of FOXM1 protein] (PMID 29660435)
- pregna-4,17-diene-3,16-dione inhibits the reaction [1-Naphthylisothiocyanate results in increased expression of FOXM1 mRNA] (PMID 29660435)
- pregna-4,17-diene-3,16-dione inhibits the reaction [yangonin promotes the reaction [1-Naphthylisothiocyanate results in increased expression of FOXM1 mRNA]] (PMID 29660435)
- pregna-4,17-diene-3,16-dione inhibits the reaction [yangonin promotes the reaction [1-Naphthylisothiocyanate results in increased expression of FOXM1 protein]] (PMID 29660435)
- yangonin promotes the reaction [1-Naphthylisothiocyanate results in increased expression of FOXM1 mRNA] (PMID 29660435)
- yangonin promotes the reaction [1-Naphthylisothiocyanate results in increased expression of FOXM1 protein] (PMID 29660435)
- Emodin inhibits the reaction [1-Naphthylisothiocyanate results in increased expression of GADD45A mRNA] (PMID 30517764)
- [tectorigenin co-treated with 1-Naphthylisothiocyanate] results in increased expression of GCLC protein (PMID 37348807)
- tectorigenin inhibits the reaction [1-Naphthylisothiocyanate results in decreased expression of GCLC mRNA] (PMID 37348807)
- [tectorigenin co-treated with 1-Naphthylisothiocyanate] results in increased expression of GCLM protein (PMID 37348807)
- tectorigenin inhibits the reaction [1-Naphthylisothiocyanate results in decreased expression of GCLM mRNA] (PMID 37348807)
- Ursodeoxycholic Acid inhibits the reaction [1-Naphthylisothiocyanate results in increased expression of GOT1 protein] (PMID 37968239)
- 18alpha-glycyrrhetinic acid inhibits the reaction [1-Naphthylisothiocyanate results in increased activity of GPT protein] (PMID 28549656)
- [3-(5-(4-(cyclopentyloxy)-2-hydroxybenzoyl)-2-((3-hydroxy-1,2-benzisoxazol-6-yl)methoxy)phenyl)propionic acid co-treated with C188-9 compound] inhibits the reaction [1-Naphthylisothiocyanate results in increased activity of GPT protein] (PMID 36460194)
- 3-(5-(4-(cyclopentyloxy)-2-hydroxybenzoyl)-2-((3-hydroxy-1,2-benzisoxazol-6-yl)methoxy)phenyl)propionic acid inhibits the reaction [1-Naphthylisothiocyanate results in increased activity of GPT protein] (PMID 36460194)
- C188-9 compound inhibits the reaction [1-Naphthylisothiocyanate results in increased activity of GPT protein] (PMID 36460194)
- Chenodeoxycholic Acid inhibits the reaction [1-Naphthylisothiocyanate results in increased expression of GPT protein] (PMID 32976922)
- gamma-sitosterol inhibits the reaction [1-Naphthylisothiocyanate results in increased expression of GPT protein] (PMID 39947414)
- Glycyrrhizic Acid inhibits the reaction [1-Naphthylisothiocyanate results in increased activity of GPT protein] (PMID 28549656)
- liquiritin inhibits the reaction [1-Naphthylisothiocyanate results in increased expression of GPT protein] (PMID 36008890)
- [Mifepristone co-treated with 1-Naphthylisothiocyanate] results in decreased expression of GPT protein (PMID 27374722)
- NR1H4 protein affects the reaction [1-Naphthylisothiocyanate results in increased activity of GPT protein] (PMID 36787806)
- NR1H4 protein affects the reaction [1-Naphthylisothiocyanate results in increased expression of GPT protein] (PMID 39947414)
- NR1H4 protein affects the reaction [gamma-sitosterol inhibits the reaction [1-Naphthylisothiocyanate results in increased expression of GPT protein]] (PMID 39947414)
- obeticholic acid inhibits the reaction [1-Naphthylisothiocyanate results in increased expression of GPT protein] (PMID 36581201, 39947414)
- obeticholic acid promotes the reaction [1-Naphthylisothiocyanate results in increased activity of GPT protein] (PMID 36787806)
- picroside II inhibits the reaction [1-Naphthylisothiocyanate results in increased expression of GPT protein] (PMID 32976922)
- pirfenidone inhibits the reaction [1-Naphthylisothiocyanate results in increased expression of GPT protein] (PMID 39019095)
- pirinixic acid inhibits the reaction [1-Naphthylisothiocyanate results in increased activity of GPT protein] (PMID 27853831)
- PPARA protein affects the reaction [pirinixic acid inhibits the reaction [1-Naphthylisothiocyanate results in increased activity of GPT protein]] (PMID 27853831)
- pregna-4,17-diene-3,16-dione inhibits the reaction [gamma-sitosterol inhibits the reaction [1-Naphthylisothiocyanate results in increased expression of GPT protein]] (PMID 39947414)
- SEW2871 inhibits the reaction [1-Naphthylisothiocyanate results in increased activity of GPT protein] (PMID 32579994, 33400020)
- tectorigenin inhibits the reaction [1-Naphthylisothiocyanate results in increased expression of GPT protein] (PMID 37348807)
- ursodoxicoltaurine affects the reaction [NR1H4 protein affects the reaction [1-Naphthylisothiocyanate results in increased activity of GPT protein]] (PMID 36787806)
- ursodoxicoltaurine promotes the reaction [1-Naphthylisothiocyanate results in increased activity of GPT protein] (PMID 36787806)
- VWF protein affects the reaction [1-Naphthylisothiocyanate results in increased activity of GPT protein] (PMID 34619301)
- [1-Naphthylisothiocyanate co-treated with Allopurinol] results in increased expression of GPX2 mRNA (PMID 33749747)
- [1-Naphthylisothiocyanate co-treated with Uric Acid] results in increased expression of GPX2 mRNA (PMID 33749747)
- Emodin inhibits the reaction [1-Naphthylisothiocyanate results in increased expression of GPX2 mRNA] (PMID 30517764)
- pirfenidone inhibits the reaction [1-Naphthylisothiocyanate results in increased phosphorylation of GSK3B protein] (PMID 39019095)
- O(2)-vinyl-1-(pyrrolidin-1-yl)diazen-1-ium-1,2-diolate inhibits the reaction [1-Naphthylisothiocyanate results in increased expression of GSR mRNA] (PMID 15913567)
- [1-Naphthylisothiocyanate co-treated with Allopurinol] results in increased expression of GSTA1 mRNA (PMID 33749747)
- [1-Naphthylisothiocyanate co-treated with Uric Acid] results in increased expression of GSTA2 mRNA (PMID 33749747)
- O(2)-vinyl-1-(pyrrolidin-1-yl)diazen-1-ium-1,2-diolate inhibits the reaction [1-Naphthylisothiocyanate results in increased expression of GSTA2 mRNA] (PMID 15913567)
- [1-Naphthylisothiocyanate co-treated with Allopurinol] results in increased expression of GSTM3 mRNA (PMID 33749747)
- [1-Naphthylisothiocyanate co-treated with Uric Acid] results in increased expression of GSTM3 mRNA (PMID 33749747)
- [1-Naphthylisothiocyanate co-treated with Uric Acid] results in decreased expression of HADHA mRNA (PMID 33749747)
- Allopurinol inhibits the reaction [1-Naphthylisothiocyanate results in decreased expression of HADHA mRNA] (PMID 33749747)
- NFE2L2 promotes the reaction [1-Naphthylisothiocyanate results in decreased expression of HIF1A mRNA] (PMID 19181614)
- Emodin inhibits the reaction [1-Naphthylisothiocyanate results in increased expression of HMOX1 mRNA] (PMID 30517764)
- [liquiritin co-treated with 1-Naphthylisothiocyanate] results in increased expression of HMOX1 mRNA (PMID 36008890)
- liquiritin inhibits the reaction [1-Naphthylisothiocyanate results in increased expression of HMOX1 protein] (PMID 36008890)
- [tectorigenin co-treated with 1-Naphthylisothiocyanate] results in increased expression of HMOX1 protein (PMID 37348807)
- tectorigenin inhibits the reaction [1-Naphthylisothiocyanate results in decreased expression of HMOX1 mRNA] (PMID 37348807)
- O(2)-vinyl-1-(pyrrolidin-1-yl)diazen-1-ium-1,2-diolate inhibits the reaction [1-Naphthylisothiocyanate results in increased expression of HSPA4 mRNA] (PMID 15913567)
- IFNG protein affects the reaction [1-Naphthylisothiocyanate results in increased expression of ITGB6 mRNA] (PMID 26921287)
- IFNG protein affects the reaction [1-Naphthylisothiocyanate results in increased expression of KRT19 protein] (PMID 26921287)
- IFNG protein affects the reaction [1-Naphthylisothiocyanate results in increased expression of NOS2 mRNA] (PMID 26921287)
- IFNG protein affects the reaction [1-Naphthylisothiocyanate results in increased expression of TGFB2 mRNA] (PMID 26921287)
- Emodin inhibits the reaction [1-Naphthylisothiocyanate results in increased expression of IL10 mRNA] (PMID 30517764)
- [PPARA protein affects the susceptibility to 1-Naphthylisothiocyanate] which affects the expression of IL10 mRNA (PMID 30352267)
- [1-Naphthylisothiocyanate co-treated with Allopurinol] results in increased expression of IL1B mRNA (PMID 33749747)
- Emodin inhibits the reaction [1-Naphthylisothiocyanate results in increased expression of IL1B mRNA] (PMID 30517764)
- gamma-sitosterol inhibits the reaction [1-Naphthylisothiocyanate results in increased expression of IL1B mRNA] (PMID 39947414)
- [Hypoxanthine co-treated with potassium oxonate] inhibits the reaction [1-Naphthylisothiocyanate results in increased expression of IL1B mRNA] (PMID 33749747)
- liquiritin inhibits the reaction [1-Naphthylisothiocyanate results in increased expression of IL1B protein] (PMID 36008890)
- NR1H4 inhibits the reaction [1-Naphthylisothiocyanate results in increased expression of IL1B mRNA] (PMID 29660435)
- NR1H4 promotes the reaction [yangonin inhibits the reaction [1-Naphthylisothiocyanate results in increased expression of IL1B mRNA]] (PMID 29660435)
- obeticholic acid inhibits the reaction [1-Naphthylisothiocyanate results in increased expression of IL1B mRNA] (PMID 29660435, 39947414)
- PPARA protein affects the reaction [1-Naphthylisothiocyanate results in increased expression of IL1B mRNA] (PMID 30352267)
- pregna-4,17-diene-3,16-dione inhibits the reaction [yangonin inhibits the reaction [1-Naphthylisothiocyanate results in increased expression of IL1B mRNA]] (PMID 29660435)
- pregna-4,17-diene-3,16-dione promotes the reaction [1-Naphthylisothiocyanate results in increased expression of IL1B mRNA] (PMID 29660435)
- SEW2871 inhibits the reaction [1-Naphthylisothiocyanate results in increased expression of IL1B protein] (PMID 33400020)
- Uric Acid inhibits the reaction [1-Naphthylisothiocyanate results in increased expression of IL1B mRNA] (PMID 33749747)
- yangonin inhibits the reaction [1-Naphthylisothiocyanate results in increased expression of IL1B mRNA] (PMID 29660435)
- Allopurinol inhibits the reaction [1-Naphthylisothiocyanate results in increased expression of IL6 mRNA] (PMID 33749747)
- Allopurinol inhibits the reaction [1-Naphthylisothiocyanate results in increased expression of IL6 protein] (PMID 33749747)
- Emodin inhibits the reaction [1-Naphthylisothiocyanate results in increased expression of IL6 mRNA] (PMID 30517764)
- gamma-sitosterol inhibits the reaction [1-Naphthylisothiocyanate results in increased expression of IL6 mRNA] (PMID 39947414)
- [Hypoxanthine co-treated with potassium oxonate] inhibits the reaction [1-Naphthylisothiocyanate results in increased expression of IL6 mRNA] (PMID 33749747)
- obeticholic acid inhibits the reaction [1-Naphthylisothiocyanate results in increased expression of IL6 mRNA] (PMID 29660435, 39947414)
- pirfenidone inhibits the reaction [1-Naphthylisothiocyanate results in increased expression of IL6 protein] (PMID 39019095)
- SEW2871 inhibits the reaction [1-Naphthylisothiocyanate results in increased expression of IL6 protein] (PMID 33400020)
- Uric Acid inhibits the reaction [1-Naphthylisothiocyanate results in increased expression of IL6 mRNA] (PMID 33749747)
- Uric Acid inhibits the reaction [1-Naphthylisothiocyanate results in increased expression of IL6 protein] (PMID 33749747)
- yangonin inhibits the reaction [1-Naphthylisothiocyanate results in increased expression of IL6 mRNA] (PMID 29660435)
- [ITGA5 protein co-treated with ITGB6 protein] promotes the reaction [1-Naphthylisothiocyanate results in increased phosphorylation of SMAD2 protein] (PMID 21037076)
